EC 2.1.1.335: 4-amino-anhydrotetracycline N4-methyltransferase (BRENDA)
Synonyms: ctcO, oxyT
KEGG pathways: Biosynthesis of secondary metabolites; Biosynthesis of type II polyketide products
MetaCyc pathways: tetracycline and oxytetracycline biosynthesis

Zhang, W.; Watanabe, K.; Cai, X.; Jung, M.; Tang, Y.; Zhan, J. Identifying the minimal enzymes required for anhydrotetracycline biosynthesis (2008), J. Am. Chem. Soc., 130, 6068-6069.
Organisms: Streptomyces rimosus
Protein: oxyT (Q3S8P6)
Natural substrates and products: S-adenosyl-L-methionine + 4-amino-4-de(dimethylamino)anhydrotetracycline -> S-adenosyl-L-homocysteine + 4-methylamino-4-de(dimethylamino)anhydrotetracycline; S-adenosyl-L-methionine + 4-methylamino-4-de(dimethylamino)anhydrotetracycline -> S-adenosyl-L-homocysteine + anhydrotetracycline
Names used: oxyT

Lukezic, T.; Fayad, A.; Bader, C.; Harmrolfs, K.; Bartuli, J.; Groß, S.; Lesnik, U.; Hennessen, F.; Herrmann, J.; Pikl, A.; Petkovic, H.; Müller, R. Engineering atypical tetracycline formation in Amycolatopsis sulphurea for the production of modified chelocardin antibiotics (2019), ACS Chem. Biol., 14, 468-477 .
Organisms: Streptomyces rimosus
Protein: oxyT (Q3S8P6)
Function: drug target (biosynthetic engineering of Amycolatopsis sulphurea for derivatization of the atypical tetracycline chelocardin and its potent broadspectrum derivative 2-carboxamido-2-deacetyl-chelocardin. Heterologous biosynthetic genes are introduced into this chelocardin producer to modify functional groups and generate new derivatives. Cooperation of chelocardin polyketide synthase with tailoring enzymes involved in biosynthesis of oxytetracycline from Streptomyces rimosus is demonstrated. An interesting feature of chelocardin, compared with oxytetracycline, is the opposite stereochemistry of the C4 amino group. Genes involved in C4 transamination and N,N-dimethylation of oxytetracycline are heterologously expressed in an Amycolatopsis sulphurea mutant lacking C4-aminotransferase. Chelocardin derivatives with opposite stereochemistry of the C4 amino group, as N,N-dimethyl-epi-chelocardin and N,N-dimethyl-2-carboxamido-2-deacetyl-epi-chelocardin, are produced only when the aminotransferase from oxytetracycline is coexpressed with the N-methyltransferase OxyT. OxyT exclusively accepts intermediates carrying an S-configured amino group at C4 in chelocardin. Applying medicinal chemistry approaches, several 2-carboxamido-2-deacetyl-epi-chelocardin derivatives modified at C4 are produced. Analysis of the antimicrobial activities of the modified compounds demonstrates that the primary amine in the R configuration is a crucial structural feature for activity of chelocardin)
Cloning: expression in Amycolatopsis sulphurea
Names used: oxyT